# NEGR signalling
Organism: Homo sapiens
Source: CellChatDB v2

Ligand -> receptor pairs (+ joins subunits):
NEGR1 -> NEGR1 (cell-cell contact; KEGG: hsa04514)

Ligand-side genes: NEGR1 (Neuronal growth regulator 1)
Receptor genes: NEGR1 (Neuronal growth regulator 1)